Pathway figure: TLS synthesis in ICL repair by Fanconi anemia (FA) pathway: replicative DNA polymerase stalls upon encounter of an interstrand crosslink (ICL) in DNA
Paper: DNA damage tolerance: a double-edged sword guarding the genome. Gargi Ghosal, et al. Transl Cancer Res. 2013;2(3):107-129. PMC3779140, F5
Candidate Homo sapiens genes, from OCR of the figure and alias matching: FANCL, FAAP24, FANCI, FAAP20, FANCD2, SLX4, MUS81, EME1, ERCC1, REV1, BRCA2, PALB2, RAD51C

Caption: TLS synthesis in ICL repair by Fanconi anemia (FA) pathway: replicative DNA polymerase stalls upon encounter of an interstrand crosslink (ICL) in DNA. FA core complex (FANC-A, B, C, E, F, G, L and M) and associated proteins (FAAP20, FAAP24, FAAP100) are activated and recruited to the ICL site where, FANCL serves as E3-ligase, and monoubiquitinates FANCI-D2 heterodimer. Monoubiquitinated FANCI-D2 complex is recruited to the chromatin and recruits FAN1 nuclease to sites of damage. ICLs are incised and unhooked by the action of several structure specific endonucleases; MUS81-EME1, SNM1A, FAN1, XPF-ERCC1 and SLX1-SLX4. Complete repair of ICL is mediated by co-ordinated action of TLS and HR processes. FAAP20 interacts with the FA core complex and binds to monoubiquitinated REV1. FAAP20 may direct REV1 and Pol ζ to the unhooked crosslink to catalyze lesion bypass across the ICL adduct creating a suitable substrate for repair by the HR pathway
